bromadiolone
Mus musculus, Comparative Toxicogenomics Database, MeSH C021636

Interactions in context:
- bromadiolone binds to and results in increased activity of NR1I2 protein (PMID 33049310)
- bromadiolone binds to and results in increased activity of PPARG protein (PMID 33049310)
- VKORC1 protein polymorphism results in decreased susceptibility to bromadiolone (PMID 27117082)
